HomR regulon
Streptococcus mitis B6, RegPrecise 3

Biological process: Methionine metabolism; Cysteine metabolism
Effector: O-acetyl-L-serine
Regulator family: LysR
Regulog: HomR - Streptococcaceae
Regulator type: Transcription factor
Regulation mode: activator
Size: 2 genes in 1 operons
Method: comparative genomics reconstruction; positions are relative to the first gene's start codon

Regulated operons:
- metE-metF. Site: GATATAGTTTCAAACTATATC at -101 (score 4.8). Genes: metE (smi_1600): 5-methyltetrahydropteroyltriglutamate--homocysteine methyltransferase (EC 2.1.1.14); metF (smi_1599): 5,10-methylenetetrahydrofolate reductase (EC 1.5.1.20).
